A compound

[Properties]
* Formula: C17H16O5
* Exact mass: 300.0998
* Mol weight: 300.30

This compound is Cnidilin.
KEGG compound C17503
Also called: Isophellopterin

[Cross-references]
* PubChem: 96023849
* ChEBI: 81139
* KNApSAcK: C00032846
* J-GLOBAL: J340.943K
